Model of the photorespiration pathway with link to TCA cycle and glycolysis for the dysfunctional metabolic flux for PEX10-ΔZn1 mutants compared with WT plants
Different functions of the C3HC4 zinc RING finger peroxins PEX10, PEX2, and PEX12 in peroxisome formation and matrix protein import. Jakob Prestele, et al. Proc Natl Acad Sci U S A. 2010 Aug 17;107(33):14915-14920. PMC2930433, F4

Model of the photorespiration pathway with link to TCA cycle and glycolysis for the dysfunctional metabolic flux for PEX10-ΔZn1 mutants compared with WT plants. Identified significant reductions or accumulations are marked with red (reduced) or blue (accumulated) arrows. The localization of the measured metabolites is postulated because of the metabolic profiling performed without regard to compartmentalization of the cell.

Text mining of the figure suggests these Homo sapiens genes: PAEP
